Organism: Homo sapiens
Source: GPCRdb, gpcr class

Members (6):
GPR107, GPR137, GPR143, GPR157, TMEM116, TPRA1

Category: Other GPCRs